Metabolic changes associated with metformin potentiates Bcl-2 inhibitor, Venetoclax, and CDK9 inhibitor, BAY1143572 and reduces viability of lymphoma cells
Metabolic changes associated with metformin potentiates Bcl-2 inhibitor, Venetoclax, and CDK9 inhibitor, BAY1143572 and reduces viability of lymphoma cells. Vineela Chukkapalli, et al. Oncotarget. 2018 Apr 20;9(30):21166-21181. PMC5940409, F7

Metformin blocks mitochondrial complex I leading to activation of AMPK via reduction in ATP production. This in turn, leads to activation and inactivation of several pathways dependent on AMPK. Only some of the relevant molecules are shown. In addition, metformin blocks or activates several pathways independent of AMPK. Some of them include inactivating PI3K/AKT pathway, activating DNA damage response (ATM/Chk2 and p53) pathways, inhibiting Rag-GTPases that activate mTOR. Venetoclax, a bcl-2 inhibitor is potentiated by metformin likely via it's role in blocking Stat3 pathway independent of AMPK and BAY-1143572 is likely potentiated by metformin via it's role in reducing cyclin D1 independent of AMPK. Though, involvement of other pathways in the potentiation of these drugs can't be ignored. All these signaling changes with metformin treatment eventually lead to increase in apoptosis-mediated cell death and reduction in cell proliferation of lymphoma cells. However, it should be noted that depending on the lymphoma cell type, some of these pathways may be more active and some pathways may be missing or dysregulated altogether.

Possible Homo sapiens genes, matched automatically to the figure's text: IGF1, ATM, STAT3, CCND1
